MNXR134902: 15-methyl-3-oxo-hexa-decanoyl-ACP:NADP+ oxidoreductase

Reaction: NADP(+) (MNXM5) + 15-methyl-3-hydroxy-hexa-decanoyl-ACP (MNXM9706) = NADPH (MNXM738702) + 15-methyl-3-oxo-hexa-decanoyl-ACP (MNXM9707)
Not balanced or not checked.
EC numbers: 1.1.1.0

The same reaction in each source database:
- ModelSEED rxn05405 (15-methyl-3-oxo-hexa-decanoyl-ACP:NADP+ oxidoreductase): NADPH + H+ + 15-methyl-3-oxo-hexa-decanoyl-ACP = NADP + 15-methyl-3-hydroxy-hexa-decanoyl-ACP
